MNXR192046: UDP-3-O-[(3R)-3-hydroxymyristoyl]-N-acetylglucosamine amidohydrolase

Reaction: UDP-3-O-[(3R)-3-hydroxytetradecanoyl]-N-acetyl-alpha-D-glucosamine (MNXM1107761) + H2O (WATER) = UDP-3-O-[(3R)-3-hydroxytetradecanoyl]-alpha-D-glucosamine (MNXM1364403) + acetate (MNXM26)
Mass and charge balanced.
EC numbers: 3.5.1.108 (UDP-3-O-acyl-N-acetylglucosamine deacetylase)

The same reaction in each source database:
- KEGG R04587 (UDP-3-O-[(3R)-3-hydroxymyristoyl]-N-acetylglucosamine amidohydrolase): UDP-3-O-(3-hydroxytetradecanoyl)-N-acetylglucosamine + H2O <=> UDP-3-O-(3-hydroxytetradecanoyl)-D-glucosamine + Acetate
- MetaCyc UDPACYLGLCNACDEACETYL-RXN: UDP-3-O-[(3R)-3-hydroxymyristoyl]-N-acetyl-alpha-D-glucosamine + H2O => UDP-3-O-[(3R)-3-hydroxymyristoyl]-alpha-D-glucosamine + acetate
- Rhea 25209: UDP-3-O-[(3R)-3-hydroxytetradecanoyl]-N-acetyl-alpha-D-glucosamine + H2O = UDP-3-O-[(3R)-3-hydroxytetradecanoyl]-alpha-D-glucosamine + acetate
- ModelSEED rxn03146 (UDP-3-O-[(3R)-3-hydroxymyristoyl]-N-acetylglucosamine amidohydrolase; LpxC deacetylase; LpxC enzyme; LpxC protein; R04587; UDP-(3-O-(R-3-hydroxymyristoyl))-N-acetylglucosamine deacetylase; UDP-(3-O-acyl)-N-acetylglucosamine deacetylase; UDP-3-O-((R)-3-hydroxymyristoyl)-N-acetylglucosamine deacetylase; UDP-3-O-(R-3-hydroxymyristoyl)-N-acetylglucosamine deacetylase; UDP-3-O-acetylglucosamine deacetylase; UDP-3-O-acyl-GlcNAc deacetylase; UDP-3-O-acyl-N-acetylglucosamine deacetylase; deacetylase LpxC; udp-3-o-acyl-n-acetylglucosamine deacetylase): H2O + UDP-3-O-(beta-hydroxymyristoyl)-N-acetylglucosamine = Acetate + UDP-3-O-(beta-hydroxymyristoyl)-D-glucosamine
- ModelSEED rxn31098 (UDPACYLGLCNACDEACETYL-RXN; LpxC deacetylase; LpxC enzyme; LpxC protein; UDP-(3-O-(R-3-hydroxymyristoyl))-N-acetylglucosamine deacetylase; UDP-(3-O-acyl)-N-acetylglucosamine deacetylase; UDP-3-O-((R)-3-hydroxymyristoyl)-N-acetylglucosamine deacetylase; UDP-3-O-(R-3-hydroxymyristoyl)-N-acetylglucosamine deacetylase; UDP-3-O-[(3R)-3-hydroxymyristoyl]-N-acetylglucosamine amidohydrolase; UDP-3-O-acetylglucosamine deacetylase; UDP-3-O-acyl-GlcNAc deacetylase; UDP-3-O-acyl-N-acetylglucosamine deacetylase; deacetylase LpxC; reac_1378; udp-3-o-acyl-n-acetylglucosamine deacetylase): H2O + UDP-3-O-(beta-hydroxymyristoyl)-N-acetylglucosamine = Acetate + UDP-3-O-(beta-hydroxymyristoyl)-D-glucosamine
